Relations of Homo sapiens INS in NCI Pathway Interaction Database, through Pathway Commons
These relations were computed from reaction records, so a cited paper may support only one of the underlying steps.

INS has its state changed by PTPRA [PMID 1321126, 1599438, 8244979, 10066179, 11579209].